Protoheme biosynthesis in Idiomarina loihiensis (strain ATCC BAA-735 / DSM 15497 / L2-TR)

Class: Porphyrin-containing compound metabolism

Sub-pathway: protoheme from protoporphyrin-IX
Step 1 of 1: Ferrochelatase, gene hemH (IL2347), UniProt Q5QVZ8, EC 4.98.1.1
  heme b + 2 H(+) = protoporphyrin IX + Fe(2+) [RHEA:22584]
  Location: Cytoplasm
  Function: Catalyzes the ferrous insertion into protoporphyrin IX.
  Evidence for the pathway: by sequence model
